Benzobicyclon
KEGG compound C18536

[Properties]
- Formula: C22H19ClO4S2
- Exact mass: 446.0413
- Mol weight: 446.9669

[Classification]
- Pesticides > Pesticides > Herbicides > Others

[Cross-references]
- CAS: 156963-66-5
- PubChem: 124489210
- ChEBI: 81812
